Pathway figure: Model showing a plausible role of TRIM21 as a negative regulator of IRF3 activation and IFNB production following JEV infection in human microglial cells
Paper: Regulatory role of TRIM21 in the type-I interferon pathway in Japanese encephalitis virus-infected human microglial cells. Gunjan Dhawan Manocha, et al. J Neuroinflammation. 2014;11:24-24. PMC3922089, Figure 6
Possible Homo sapiens genes, matched automatically to the figure's text: TLR6, TRIM21, IFNB1, TLR7, TLR9, TLR5, TLR3, TLR8, TRAT1, TLR4, IRF3, TLR2, TLR1, TLR10

Caption: Model showing a plausible role of TRIM21 as a negative regulator of IRF3 activation and IFN-β production following JEV infection in human microglial cells. JEV infection causes activation of the RIG-1 receptor, initiating a downstream signaling mechanism leading to the activation of IRF-3. Phosphorylated IRF-3 dimerizes and translocates into the nucleus, where it leads to the transcription and production of IFN-β. JEV infection also induces the TRIM21 protein, which negatively regulates IRF-3 phosphorylation, leading to reduced IFN-β production. The upregulation of TRIM21 is proposed to be a feedback mechanism to inhibit the innate immune response in JEV infection.
